Kinetic measurements of one enzymatic reaction
Mus musculus: 3(or 17)alpha-hydroxysteroid dehydrogenase (EC 1.1.1.209), Akr1c21 (Q91WR5). Source: Characterization of two isoforms of mouse 3(17)alpha-hydroxysteroid dehydrogenases of the aldo-keto reductase family (PMID 15577209).
  - forward direction; tissue kidney; rate law Michaelis-Menten; recombinant; pH 7, 25 °C; kcat/Km(Acenaphthenequinone) 7.333e+05 M^-1 s^-1, kcat 0.3667 s^-1, concentration(NADPH) 0.0001 M, Km(Acenaphthenequinone) 5e-07 M
  - forward direction; tissue kidney; rate law Michaelis-Menten; recombinant; pH 7, 25 °C; concentration(NADPH) 0.0001 M, kcat 0.5833 s^-1, kcat/Km(Acenaphthenequinone) 8.333e+05 M^-1 s^-1, Km(Acenaphthenequinone) 7e-07 M
Mus musculus: 3alpha-hydroxysteroid dehydrogenase (B-specific) (EC 1.1.1.50). Source: Purification and characterization of NADP+-dependent 3 alpha-hydroxysteroid dehydrogenase from mouse liver cytosol (PMID 3170514).
  - forward direction; tissue liver; rate law Michaelis-Menten; pH 7, 25 °C; concentration(NADPH) 7.5e-05 M, Km(Acenaphthenequinone) 1.2e-06 M, Vmax/Km(Acenaphthenequinone) 25.17 katal M^-1 g^-1, Vmax 3.033e-05 mol s^-1 g^-1
Rattus norvegicus: trans-1,2-dihydrobenzene-1,2-diol dehydrogenase (EC 1.3.1.20). Source: Identity of dihydrodiol dehydrogenase and 3 alpha-hydroxysteroid dehydrogenase in rat but not in rabbit liver cytosol (PMID 6202552).
  - forward direction; tissue liver; rate law Michaelis-Menten; pH 7, 37 °C; concentration(NADPH) 0.0002 M, concentration(Acenaphthenequinone) 1e-05 M, kcat 2.2 s^-1

Reaction: 2 H+ + 2 NADPH + Acenaphthenequinone <-> 2 NADP+ + Acenaphthene-1,2-diol (SABIO-RK)
MetaNetX Reaction: MNXR131072